MNXR168825: reaction in the MetaNetX namespace

Reaction: reduced [NADPH--hemoprotein reductase] (MNXM1090405) + androst-5-en-3beta,17beta-diol (MNXM733638) + O2 (MNXM735438) = oxidized [NADPH--hemoprotein reductase] (MNXM1090406) + androst-5-en-3beta,7alpha,17beta-triol (MNXM147043) + H2O (WATER)
Not balanced or not checked.
Compounds:
- reduced [NADPH--hemoprotein reductase] (MNXM1090405; rheaG:11964)
- androst-5-en-3beta,17beta-diol (MNXM733638; chebi:2710), C19H30O2, charge 0, SMILES C[C@]12CC[C@H]3[C@@H](CC=C4C[C@@H](O)CC[C@@]43C)[C@@H]1CC[C@@H]2O
- O2 (MNXM735438; chebi:15379), O2, charge 0, SMILES O=O
- oxidized [NADPH--hemoprotein reductase] (MNXM1090406; rheaG:11965)
- androst-5-en-3beta,7alpha,17beta-triol (MNXM147043; chebi:85810), C19H30O3, charge 0, SMILES C[C@]12CC[C@H]3[C@@H]([C@H](O)C=C4C[C@@H](O)CC[C@@]43C)[C@@H]1CC[C@@H]2O
- H2O (WATER; mnx:WATER), H2O, charge 0, SMILES [H]O[H]

The same reaction in each source database:
- Rhea 46204: androst-5-en-3beta,17beta-diol + reduced [NADPH--hemoprotein reductase] + O2 = androst-5-en-3beta,7alpha,17beta-triol + oxidized [NADPH--hemoprotein reductase] + H2O + H(+)
